EBVP protocol
Homo sapiens, Comparative Toxicogenomics Database, MeSH C053429

EBVP protocol results in increased expression of protein:
- FSHB (PMID 17515571)
